jellyfish bioluminescence

7 reactions in ModelSEED biochemistry, ordered through shared intermediates.

1. unnamed reaction (rxn46486): Excited-GFP <=> hn + GFP
2. unnamed reaction (rxn40735): GFP + Excited-blue-fluorescent-proteins <=> BFP
3. unnamed reaction (rxn42823): BFP <=> 3 Ca2+ + Apoaequorins + Coelenteramides
4. unnamed reaction (rxn40920): 3 Ca2+ + Aequorins <=> Aequorin-dioxetanone
5. unnamed reaction (rxn48493): Aequorin-dioxetanone <=> CO2 + Excited-blue-fluorescent-proteins
6. unnamed reaction (rxn43011): O2 + Apoaequorins-with-CTZ <=> Aequorins
7. unnamed reaction (rxn45141): Apoaequorins + Coelenterazines <=> Apoaequorins-with-CTZ

Classes: Bioluminescence